# Sqstm1 (sequestosome 1)

Organism: Rattus norvegicus
Source: PhosphoSitePlus regulatory sites

Modified sites with a known effect (3):
- S293 phosphorylation: SSCSSEVsKPDGAGE | function: intracellular localization | process: autophagy, induced | note: localization in mitochondria | PMID 28655770
- S348 phosphorylation: SSKEVDPsTGELQSL | function: molecular association, regulation | protein binding: KEAP1 (induced) | note: reduced by LRRK2 overexpression | PMID 27631370
- S402 phosphorylation: ESLSQMLsMGFSDEG | domain UBA_5 | function: molecular association, regulation | process: autophagy, induced; autophagy, altered | protein binding: LRRK2 (induced) | PMID 27631370; 34026282

Protein type: Autophagy; Nuclear receptor co-regulator; Ubiquitin conjugating system
UniProt: O08623
